# isothiourea-1a
Type: synthetic organic

Targets:
- CXCR4 [Cxcr4] (antagonist; pIC50 7.3; rat; PMID 19053768)
- CXCR4 [CXCR4] (antagonist; pIC50 7.3; human; PMID 19053768)
- CXCR4 [CXCR4] (antagonist; pEC50 8.0; human; PMID 19053768)